Pathway figure: Extension of the Saccharomyces cerevisiae heterologous reticuline biosynthetic pathway for the production of precursors of the berberine- and sanguinarine-type benzylisoquinoline alkaloids (in black) and the morphinan alkaloids (in red)
Paper: Evaluation of Biosynthetic Pathway and Engineered Biosynthesis of Alkaloids. Shinji Kishimoto, et al. Molecules. 2016 Aug;21(8):1078. PMC6274189, F13

Caption: Extension of the Saccharomyces cerevisiae heterologous reticuline biosynthetic pathway for the production of precursors of the berberine- and sanguinarine-type benzylisoquinoline alkaloids (in black) and the morphinan alkaloids (in red). Compounds that are actually biosynthesized by the engineered yeast strains [,] are shown in solid, whereas downstream products are shown in semi-transparent. BBE, berberine bridge enzyme; SMT, (S)-scoulerine 9-O-methyltransferase; CYP719A, canadine synthase cytochrome P450 719A; COX, canadine oxidase; CYP2D6, human cytochrome P450 2D6.
